The figure shows the proposed mechanisms by which we hypothesise that absence of the IGF1 19-repeat allele in combination with hormone exposure would increase the breast volume and the risk of early-onset breast cancer
Insulin-like growth factor-1 (IGF1) genotype predicts breast volume after pregnancy and hormonal contraception and is associated with circulating IGF-1 levels: implications for risk of early-onset breast cancer in young women from hereditary breast cancer families. H Jernström, et al. Br J Cancer. 2005 Mar 14;92(5):857-866. PMC2361904, F1

The figure shows the proposed mechanisms by which we hypothesise that absence of the IGF1 19-repeat allele in combination with hormone exposure would increase the breast volume and the risk of early-onset breast cancer. References to the steps that have been previously explored are indicted. The risk of early-onset breast cancer after hormone exposure may be partially modified through the IGF-1 pathway.

Candidate Homo sapiens genes, from OCR of the figure and alias matching: IGF1, BRCA1, ARHGAP9
